Relations of Homo sapiens LINC00673 in Comparative Toxicogenomics Database, through Pathway Commons
Pathway Commons computed the links between genes from records about chemicals. Many just mean that two genes share a chemical or a treatment in the cited papers.

LINC00673 controls expression of CDH1 [PMID 31778776]; MMP9 [PMID 31778776]; VIM [PMID 31778776].
LINC00673 has its expression controlled by AHR [PMID 31778776]; NOG [PMID 27188386].
LINC00673 is affected by 17beta-estradiol [PMID 31614463]; Aflatoxin B2 alpha [PMID 30157460]; N,N-diethyl-m-toluamide [PMID 28991164]; aflatoxin B1 [PMID 30157460]; benzo[a]pyrene [PMID 31778776]; bisphenol A [PMID 31601247]; dorsomorphin [PMID 27188386]; fipronil [PMID 28991164]; fulvestrant [PMID 31601247]; methotrexate [PMID 24449571]; sodium arsenite [PMID 29301061, 32844245]; trichostatin A [PMID 27188386]; triclosan [PMID 30510588]; valproic acid [PMID 25979313, 27188386].